A compound

Properties
* Formula: C35H54N7O19P3S
* Exact mass: 1001.2408
* Mol weight: 1001.83

Reactions
* 3-Hydroxy-OPC4-CoA + NAD+ <=> this compound + NADH + H+ (R07898, EC 1.1.1.211, 1.1.1.35)
* (+)-7-Isojasmonic acid CoA + Acetyl-CoA <=> CoA + this compound (R07899, EC 2.3.1.16)

Pathways
* alpha-Linolenic acid metabolism (map00592)
* Metabolic pathways (map01100)
* Biosynthesis of secondary metabolites (map01110)

Modules
* Jasmonic acid biosynthesis (M00113)

This compound is 3-Oxo-OPC4-CoA.
KEGG compound C16338

Cross-references
* PubChem: 47205646
* ChEBI: 80459
* J-GLOBAL: J2.802.275A
